YGL194C-A (SGD:S000087160)
Organism: Saccharomyces cerevisiae S288C
Type: Gene Ontology causal activity model

Annotated activities:
- YGL194C-A has no recorded biological process [GO_REF:0000015]
- YGL194C-A has no recorded molecular function [GO_REF:0000015]
Other statements:
- YGL194C-A (located in endoplasmic reticulum) [PMID 26928762]